Thiadiazoles
organism not stated, Comparative Toxicogenomics Database, MeSH D013830

Thiadiazoles analog results in decreased activity of protein:
- CYP2B4, CYP2E1 (PMID 9188722)
